Pathway: lipid IV(A) biosynthesis
Organism: Aliarcobacter butzleri (strain RM4018) (Arcobacter butzleri)

Class: Glycolipid biosynthesis

Sub-pathway: lipid IV(A) from (3R)-3-hydroxytetradecanoyl-[acyl-carrier-protein] and UDP-N-acetyl-alpha-D-glucosamine
Step 1 of 6: Acyl-[acyl-carrier-protein]--UDP-N-acetylglucosamine O-acyltransferase, gene lpxA (Abu_2215), UniProt A8EWV5, EC 2.3.1.129
  a (3R)-hydroxyacyl-[ACP] + UDP-N-acetyl-alpha-D-glucosamine = a UDP-3-O-[(3R)-3-hydroxyacyl]-N-acetyl-alpha-D-glucosamine + holo-[ACP] [RHEA:67812]
  Location: Cytoplasm
  Evidence for the pathway: by sequence model
Step 2 of 6: UDP-3-O-acyl-N-acetylglucosamine deacetylase, gene lpxC (Abu_2039), UniProt A8EWD3, EC 3.5.1.108
  a UDP-3-O-[(3R)-3-hydroxyacyl]-N-acetyl-alpha-D-glucosamine + H2O = a UDP-3-O-[(3R)-3-hydroxyacyl]-alpha-D-glucosamine + acetate [RHEA:67816]
  Cofactors: Zn(2+)
  Evidence for the pathway: by sequence model
Step 6 of 6: Tetraacyldisaccharide 4'-kinase, gene lpxK (Abu_1248), UniProt A8EU81, EC 2.7.1.130
  a lipid A disaccharide + ATP = a lipid IVA + ADP + H(+) [RHEA:67840]
  Evidence for the pathway: by sequence model
